Chlorophyll a Degradation I (SMP0012051, PW012912)

Organism: Arabidopsis thaliana
Category: Metabolite Pathway / Metabolic

Steps
1. Chlorophyll a + Water => Hydrogen Ion + chlorophyllide a + Phytol; catalyst: chlorophyllase 2 (CLH1); EC 3.1.1.14; in chloroplast
2. 2 Hydrogen Ion + chlorophyllide a => pheophorbide a + Magnesium; catalyst: magnesium dechelatase (?); in chloroplast
3. Transport: pheophorbide a [chloroplast] => pheophorbide a [Cytosol]; transporter: pheophorbide a transporter (?)
4. pheophorbide a + Hydrogen Ion + Water => Methanol + Carbon dioxide + Pyrophaeophorbide a; catalyst: pheophorbidase (MES16); EC 3.1.1.82; in Cytosol
5. pheophorbide a + 2 Hydrogen Ion + 2 reduced ferredoxin [iron-sulfur] cluster + Oxygen => epoxypheophorbide a + 2 oxidized ferredoxin [iron-sulfur] cluster + Water; catalyst: pheophorbide a oxygenase (ACD1); EC 1.14.15.17; in chloroplast
6. epoxypheophorbide a + Water => red chlorophyll catabolite; spontaneous; in chloroplast
7. red chlorophyll catabolite + 2 oxidized ferredoxin [iron-sulfur] cluster => primary fluorescent chlorophyll catabolite + 2 Hydrogen Ion + 2 reduced ferredoxin [iron-sulfur] cluster; catalyst: red chlorophyll catabolite reductase (ACD2); EC 1.3.7.12; in chloroplast

Linked pathways
phytol salvage pathway via Phytol; chlorophyll cycle via Chlorophyll a

Proteins
red chlorophyll catabolite reductase (ACD2, Q8LDU4); pheophorbide a oxygenase (ACD1, Q9FYC2); pheophorbide a transporter (?, Z0Z000); chlorophyllase 2 (CLH1, O22527); pheophorbidase (MES16, O23512); magnesium dechelatase (?, Z0Z000)

Metabolites
Carbon dioxide; Chlorophyll a; Hydrogen Ion; Magnesium; Methanol; Oxygen; Phytol; Pyrophaeophorbide a; Water; chlorophyllide a; epoxypheophorbide a; oxidized ferredoxin [iron-sulfur] cluster; pheophorbide a; primary fluorescent chlorophyll catabolite; red chlorophyll catabolite; reduced ferredoxin [iron-sulfur] cluster

Description
Chlorophyll a degradation is the process in leaf senescence and fruit ripening observable due to its characteristic loss of green colouring. There are two pathways for chlorophyll a degradation. This first pathway, largely occurring in the chloroplast, is hypothesized to be operational during fruit senescence and as an immune respone. First, chlorophyllase catalyzes the conversion of chlorophyll a into chlorophyllide a and phytol. Second, the predicted enzyme magnesium dechelatase (coloured orange in the image) is theorized to release Mg2+ from chlorophyllide to form pheophorbide a. Pheophorbide a has two fates. Either it is transported out of the chloroplast by a predicted pheophorbide a transporter and converted into pyropheophorbide a by the probable pheophorbidase enzyme (coloured orange in the image) or it it continues on to eventually become a primary fluorescent chlorophyll catabolite. Continuing along the main branch, pheophorbide a oxygenase, localized to the chloroplast membrane (coloured dark green in the image), catalyzes the conversion of pheophorbide into epoxypheophorbide a. Next, epoxypheophorbide and water spontaneously converts into red chlorophyll catabolite. Last, red chlorophyll catabolite reductase (RCCR) converts red chlorophyll catabolite into primary fluorescent chlorophyll catabolite.

References
PMID 16669755, PMID 10743659, PMID 14657372, PMID 14701922, PMID 9094711, PMID 11149948, PMID 19374909, PMID 9501136, PMID 11130712, PMID 27862469, PMID 9461215